Ortholog: glutamine transport system ATP-binding protein
KEGG ortholog K10038
Symbol: glnQ
EC: 7.4.2.1

Pathways
* ABC transporters (map02010)

Functional classification
* KEGG Orthology (KO) > Brite Hierarchies > Protein families: signaling and cellular processes > Transporters
* Enzymes > 7. Translocases > 7.4  Catalysing the translocation of amino acids and peptides > 7.4.2  Linked to the hydrolysis of a nucleoside triphosphate > 7.4.2.1  ABC-type polar-amino-acid transporter
* Transporters > ABC transporters, prokaryotic type > Phosphate and amino acid transporters > Glutamine transporter

Genes in model organisms
* Escherichia coli K-12 MG1655: glnQ

Cross-references
* COG: COG1126
* GO: 0015424
* TC: 3.A.1.3.2 3.A.1.3.25

References
* Walshaw DL et al. Distribution of a sub-class of bacterial ABC polar amino acid transporter and identification of an N-terminal region involved in solute specificity. FEBS Lett 414:397-401 (1997) PMID:9315727
* Nohno T et al. Cloning and complete nucleotide sequence of the Escherichia coli glutamine permease operon (glnHPQ). Mol Gen Genet 205:260-9 (1986) PMID:3027504
